Organism: Vibrio fischeri ES114
Source: RegPrecise 3
Regulator type: Transcription factor
Regulation mode: repressor (activator)
Size: 7 genes in 5 operons
Method: comparative genomics reconstruction; positions are relative to the first gene's start codon

Regulated operons:
Operon argH
  Sites: TTTGAATAAATATGTAAA at -135 (score 4.6); AATGAATTTTTTCTTTAT at -114 (score 3.7)
  argH (VF_2303): Argininosuccinate lyase (EC 4.3.2.1) / N-acetylglutamate synthase (EC 2.3.1.1)
Operon argC-argB-argG
  Sites: AACACATATTAAATCACA at -164 (score 4.3); AGTGAATAAAAATACAAT at -143 (score 4.5)
  argC (VF_2306): N-acetyl-gamma-glutamyl-phosphate reductase (EC 1.2.1.38)
  argB (VF_2305): Acetylglutamate kinase (EC 2.7.2.8)
  argG (VF_2304): Argininosuccinate synthase (EC 6.3.4.5)
Operon argE
  Sites: ATTGTATTTTTATTCACT at -83 (score 4.5); TGTGATTTAATATGTGTT at -62 (score 4)
  argE (VF_2307): Acetylornithine deacetylase (EC 3.5.1.16)
Operon argA
  Sites: TTAAAATAAATAGTCACA at -53 (score 4.2); AGTGAATAAGTATTTATC at -32 (score 3.8)
  argA (VF_0585): N-acetylglutamate synthase (EC 2.3.1.1)
Operon argF
  Sites: AAAAAACATATACACATT at -104 (score 3.6); AATAAATCAAAATAAATA at -85 (score 3.5); TCAAAATAAATATTCACA at -79 (score 4.3); AATGAATTTTTATGTATA at -58 (score 4.7)
  argF (VF_0407): Ornithine carbamoyltransferase (EC 2.1.3.3)

Regulon: ArgR regulon
Biological process: Arginine biosynthesis; Arginine degradation
Effector: Arginine
Regulator family: ArgR
Regulator locus tag: VF_0275
Regulog: ArgR - Vibrionales
